ModelSEED biochemistry: EC 3.2.1 (part 6 of 6)

843 reactions.

rxn17925 | 3-deoxyoctulosonyl-lipopolysaccharide hydrolase | H2O + 3-Deoxyoctulosonyl-Lipopolysaccharides <=> KDO + Lipopolysaccharides | EC 3.2.1.144; MetaCyc 3.2.1.144-RXN; also called 3-deoxyoctulosonase; alpha-Kdo-ase; not balanced as written (MI:C:162/H:279/N:2/O:88/P:4|CI:-11)
rxn22230 | 3-deoxy-D-manno-octulosonic acid hydrolase | H2O + kdo2-lipid a <=> KDO + KDO-lipid A | EC 3.2.1.144; dG'0 -2.6 +/- 0.7 kcal/mol (eQuilibrator); MetaCyc RXN-11916; also called 3-deoxy-D-manno-octulosonate hydrolase; KDO hydrolase
rxn05929 | Galactan galactohydrolase | H2O => Galactose | EC 3.2.1.145, 3.2.1.23, 3.2.1.M17, 3.2.1.M18; dG'0 -66.5 +/- 1.6 kcal/mol (dGPredictor); KEGG R01105; not balanced as written (MI:C:6/H:10/O:5)
rxn07043 | Galactan galactohydrolase | H2O => beta D-Galactose | EC 3.2.1.145, 3.2.1.23; KEGG R01105; also called galactan (1->3)-beta-D-galactosidase; galactan 1,3-beta-galactosidase; galactan 3-beta-D-galactosidase; not balanced as written (MI:C:6/H:10/O:5)
rxn17926 | exo-beta-D-galactofuranosidase | H2O + Beta-Galactofuranosides <=> beta D-Galactose + RH | EC 3.2.1.146; MetaCyc 3.2.1.146-RXN; also called beta-D-galactofuranosidase; beta-D-galactofuranoside hydrolase; beta-galactofuranosidase; exo-beta-galactofuranosidase; not balanced as written (MI:H:-1/O:-1)
rxn41157 | unnamed reaction | H2O + Beta-Galactofuranosides <=> Galactose + Non-Galactosylated-Galactose-Acceptors | EC 3.2.1.146; MetaCyc 3.2.1.146-RXN
rxn02865 | Thioglucoside glucohydrolase | H2O + Glucobrassicin <=> D-Glucose + Sulfate + H+ + S + 3-Indoleacetonitrile | EC 3.2.1.147; KEGG R04094
rxn05945 | Thioglucoside glucohydrolase | H2O + Thioglucoside <=> Thiol + Sugar | EC 3.2.1.147; KEGG R01237; not balanced as written (CPDFORMERROR)
rxn15446 | Thioglucoside glucohydrolase | H2O + Glucobrassicin <=> Sulfate + H+ + S + beta-D-Glucose + 3-Indoleacetonitrile | EC 3.2.1.147; KEGG R04094
rxn15447 | Thioglucoside glucohydrolase | H2O + Glucobrassicin <=> Sulfate + H+ + S + 3-Indoleacetonitrile + alpha-D-Glucose | EC 3.2.1.147; KEGG R04094
rxn21467 | RXN-11182.c | H2O + Gluconapin <=> H+ + alpha-D-Glucose + 3-butenyl-thiohydroximate-O-sulfate | EC 3.2.1.147; MetaCyc RXN-11182
rxn21468 | RXN-11183.c | H2O + Sinigrin <=> H+ + alpha-D-Glucose + 2-propenyl-thiohydroximate-O-sulfate | EC 3.2.1.147; MetaCyc RXN-11183
rxn22320 | RXN-12024.c | H2O + Glucotropeolin <=> H+ + beta-D-Glucose + benzylglucosinolate aglycone | EC 3.2.1.147; MetaCyc RXN-12024
rxn24643 | RXN-8134.c | H2O + Glucosinolates <=> H+ + alpha-D-Glucose + THIOHYDROXIMATE-O-SULFATES | EC 3.2.1.147; MetaCyc RXN-8134
rxn25945 | sinigrase | H2O + Thioglucosides <=> Sugar + Thiols | EC 3.2.1.147; MetaCyc RXN-9946; also called myrosinase; sinigrinase; thioglucosidase; thioglucoside glucohydrolase; not balanced as written (CPDFORMERROR)
rxn28206 | RXN-12024.r | H2O + Glucotropeolin <=> H+ + beta-D-Glucose + benzylglucosinolate aglycone | EC 3.2.1.147; MetaCyc RXN-12024; obsolete duplicate of rxn22320
rxn28392 | RXN-8134.r | H2O + Glucosinolates <=> H+ + alpha-D-Glucose + THIOHYDROXIMATE-O-SULFATES | EC 3.2.1.147; MetaCyc RXN-8134; obsolete duplicate of rxn24643
rxn32927 | Thioglucoside glucohydrolase | H2O + indol-3-ylacetothiohydroxamate-O-sulfonate => D-Glucose + Sulfate + H2S + 3-Indoleacetonitrile | EC 3.2.1.147; not balanced as written (MI:C:6/H:11/O:5|CI:-1)
rxn37704 | RXN-11182.r | H2O + Gluconapin <=> H+ + alpha-D-Glucose + 3-butenyl-thiohydroximate-O-sulfate | EC 3.2.1.147; MetaCyc RXN-11182; obsolete duplicate of rxn21467
rxn37705 | RXN-11183.r | H2O + Sinigrin <=> H+ + alpha-D-Glucose + 2-propenyl-thiohydroximate-O-sulfate | EC 3.2.1.147; MetaCyc RXN-11183; obsolete duplicate of rxn21468
rxn37805 | sinigrase | H2O + Thioglucosides <=> Sugar + Thiols | EC 3.2.1.147; MetaCyc RXN-9946; also called myrosinase; sinigrinase; thioglucosidase; thioglucoside glucohydrolase; not balanced as written (CPDFORMERROR); obsolete duplicate of rxn25945
rxn41797 | unnamed reaction | H2O + Glucosinolates <=> D-Glucose + H+ + THIOHYDROXIMATE-O-SULFATES | EC 3.2.1.147; MetaCyc RXN-18217, RXN-8134
rxn04035 | 6-O-(beta-D-xylopyranosyl)-beta-D-glucopyranoside 6-O-(beta-D-xylosyl)-beta-D-glucohydrolase | H2O + beta-Primeveroside <=> Alcohol + beta-Primeverose | EC 3.2.1.149; KEGG R05788; Rhea 24480, 24481, 24482, 24483; also called 6-O-(beta-D-xylopyranosyl)-beta-D-glucopyranoside; 6-O-(beta-D-xylosyl)-beta-D-glucohydrolase
rxn17927 | beta-primeverosidase | H2O + beta-Primeveroside <=> beta-Primeverose + Alcohols | EC 3.2.1.149; MetaCyc 3.2.1.149-RXN; also called 6-O-(beta-D-xylopyranosyl)-beta-D-glucopyranoside 6-O-(beta-D-xylosyl)-beta-D-glucohydrolase
rxn41900 | linalyl beta-primeverosidase | H2O + linaloyl beta-primerveroside => beta-Primeverose + Linalools | EC 3.2.1.149; MetaCyc RXN-13692
rxn17928 | oligoxyloglucan reducing-end-specific cellobiohydrolase | H2O + XXXG xyloglucan oligosaccharide <=> alpha-D-xylosyl-(1->6)-beta-D-glucosyl- (1->4)-beta-D-glucose + alpha-D-xylosyl-(1->6)-beta-D-glucosyl- (1->4)-beta-D-glucosyl-(6->1)-alpha-D-xylose | EC 3.2.1.150; dG'0 -3.1 +/- 0.5 kcal/mol (eQuilibrator); MetaCyc 3.2.1.150-RXN; also called oligoxyloglucan reducing-end cellobiohydrolase
rxn17929 | oligoxyloglucan reducing-end-specific cellobiohydrolase | H2O + XXXG xyloglucan oligosaccharide <=> alpha-D-xylosyl-(1->6)-beta-D-glucosyl- (1->4)-beta-D-glucose + alpha-D-xylosyl-(1->6)-beta-D-glucosyl- (1->4)-beta-D-glucosyl-(6->1)-alpha-D-xylose | EC 3.2.1.150; dG'0 -3.1 +/- 0.5 kcal/mol (eQuilibrator); MetaCyc 3.2.1.150-RXN; also called oligoxyloglucan reducing-end cellobiohydrolase; obsolete duplicate of rxn17928
rxn17930 | xyloglucanendohydrolase | Xyloglucan <=> Xyloglucan-oligosaccharides | EC 3.2.1.151; MetaCyc 3.2.1.151-RXN, 3.2.1.155-RXN; also called 1,4-beta-D-glucan glucanohydrolase; XEG; XH; [(1->6)-alpha-D-xylo]-(1->4)-beta-D-glucan glucanohydrolase
rxn43726 | unnamed reaction | H2O + Xyloglucan <=> XLXG xyloglucan oligosaccharide + XLFG xyloglucan oligosaccharide + XXFG xyloglucan oligosaccharide | EC 3.2.1.151; MetaCyc RXN-12401; not balanced as written (MI:C:114/H:195/O:93/R:-5)
rxn17931 | endo-beta-mannosidase | H2O + CPD-7263 <=> Mannobiose + CPD-7265 | EC 3.2.1.152; MetaCyc 3.2.1.152-RXN; also called mannosylglycoprotein endo-beta-mannosidase
rxn41516 | unnamed reaction | H2O + CPD-7263 <=> alpha1,6-D mannobiose + CPD-7265 | EC 3.2.1.152; MetaCyc 3.2.1.152-RXN
rxn17932 | 1-FEH w1 | (nothing) => D-Fructose | EC 3.2.1.153; dG'0 -101.1 +/- 1.5 kcal/mol (dGPredictor); also called 1-FEH II; 1-FEH w2; 1-fructan exohydrolase; beta-(2,1)-D-fructan fructohydrolase; not balanced as written (MI:C:6/H:12/O:6)
rxn25960 | beta-h-fructosidase | H2O => beta-D-Fructose | EC 3.2.1.153, 3.2.1.26, 3.2.1.80; MetaCyc 3.2.1.80-RXN, RXN-9985; also called acid invertase; alkaline invertase; beta-D-fructofuranoside fructohydrolase; beta-fructofuranosidase; not balanced as written (MI:C:6/H:10/O:5)
rxn28538 | RXN-9985.w | H2O => beta-D-Fructose | EC 3.2.1.153, 3.2.1.26, 3.2.1.80; MetaCyc 3.2.1.80-RXN, RXN-9985; also called acid invertase; alkaline invertase; beta-D-fructofuranoside fructohydrolase; beta-fructofuranosidase; not balanced as written (MI:C:6/H:10/O:5); obsolete duplicate of rxn25960, rxn38511
rxn38511 | RXN-9985.e | H2O => beta-D-Fructose | EC 3.2.1.153, 3.2.1.26, 3.2.1.80; MetaCyc 3.2.1.80-RXN, RXN-9985; also called acid invertase; alkaline invertase; beta-D-fructofuranoside fructohydrolase; beta-fructofuranosidase; not balanced as written (MI:C:6/H:10/O:5); obsolete duplicate of rxn25960, rxn28538
rxn05906 | beta-D-Fructan fructohydrolase | H2O => D-Fructose | EC 3.2.1.154, 3.2.1.26, 3.2.1.80; dG'0 -67.8 +/- 1.5 kcal/mol (dGPredictor); also called (2->6)-beta-D-fructan fructohydrolase; 6-FEH; beta-(2,6)-D-fructan fructohydrolase; beta-(2-6)-fructan exohydrolase; not balanced as written (MI:C:6/H:10/O:5)
rxn17933 | fructan beta-(2,6)-fructosidase | H2O => D-Fructose | EC 3.2.1.154, 3.2.1.26, 3.2.1.80; dG'0 -67.8 +/- 1.5 kcal/mol (dGPredictor); also called (2->6)-beta-D-fructan fructohydrolase; 6-FEH; beta-(2,6)-D-fructan fructohydrolase; beta-(2-6)-fructan exohydrolase; not balanced as written (MI:C:6/H:10/O:5); obsolete duplicate of rxn05906
rxn22866 | RXN-12397.c | H2O + Xyloglucan <=> XXXG xyloglucan oligosaccharide + XXLG xyloglucan oligosaccharide + XLXG xyloglucan oligosaccharide + XLLG xyloglucan oligosaccharide | EC 3.2.1.155; MetaCyc RXN-12397, RXN-12401; not balanced as written (MI:C:141/H:241/O:118/R:-5)
rxn17934 | oligosaccharide reducing-end xylanase | H2O + beta-D-xylopyranosyl-(1->4)-beta-D-xylopyranosyl-(1->4)-beta-D-xylopyranose-oligosaccharide <=> beta-D-Xylose + beta-D-xylopyranosyl-(1->4)-beta-D-xylopyranose-oligosaccharide | EC 3.2.1.156; MetaCyc 3.2.1.156-RXN; also called Rex; beta-D-xylopyranosyl-(1->4)-beta-D-xylopyranose reducing-end xylanase; reducing end xylose-releasing exo-oligoxylanase
rxn17935 | iota-carrageenan 4-beta-D-glycanohydrolase (configuration-inverting) | H2O + iota-Carrageenan <=> iota-neocarratetraose sulfate + iota-neocarrahexaose sulfate | EC 3.2.1.157; MetaCyc 3.2.1.157-RXN; also called iota-carrageenase; not balanced as written (MI:C:36/H:50/O:45/R:-2/S:6|CI:-6)
rxn17936 | alpha-agarase | H2O + Agaroses <=> agarotetraose | EC 3.2.1.158; MetaCyc 3.2.1.158-RXN; also called agarase (ambiguous); agaraseA33; agarose 3-glycanohydrolase; not balanced as written (MI:O:-1/R:-2)
rxn17937 | alpha-agarase | H2O + Agaroses <=> agarotetraose | EC 3.2.1.158; MetaCyc 3.2.1.158-RXN; also called agarase (ambiguous); agaraseA33; agarose 3-glycanohydrolase; not balanced as written (MI:O:-1/R:-2); obsolete duplicate of rxn17936
rxn22892 | agarohexaose alpha-agarase | H2O + agarohexaose <=> agarotriose + neoagarotriose | EC 3.2.1.158; MetaCyc RXN-12425
rxn22893 | agarohexaose alpha-agarase | H2O + agarohexaose <=> agarotriose + neoagarotriose | EC 3.2.1.158; MetaCyc RXN-12425; obsolete duplicate of rxn22892
rxn17938 | alpha-neoagaro-oligosaccharide hydrolase | H2O + Neoagaro-oligosaccharides <=> 3,6-anhydro-alpha-L-galactopyranose + agarobiose + D-Galactose | EC 3.2.1.159; MetaCyc 3.2.1.159-RXN; also called alpha-NAOS hydrolase; alpha-neoagaro-oligosaccharide 3-glycohydrolase; alpha-neoagarooligosaccharide hydrolase; not balanced as written (MI:H:3/O:1/R:-1)
rxn22894 | 3,6-anhydro-alpha-L-galactosidase | H2O + 3,6-anhydro-alpha-L-galactopyranosyl-(1->3)-D-galactose <=> beta D-Galactose + 3,6-anhydro-alpha-L-galactopyranose | EC 3.2.1.159; dG'0 -3.1 +/- 0.5 kcal/mol (eQuilibrator); MetaCyc RXN-12426
rxn22895 | RXN-12427.c | H2O + neoagarotetraose <=> 3,6-anhydro-alpha-L-galactopyranose + agarotriose | EC 3.2.1.159; dG'0 -3.1 +/- 0.5 kcal/mol (eQuilibrator); MetaCyc RXN-12427
rxn22898 | RXN-12429.c | H2O + neoagarohexaose <=> 3,6-anhydro-alpha-L-galactopyranose + agaropentaose | EC 3.2.1.159; dG'0 -3.1 +/- 0.5 kcal/mol (eQuilibrator); MetaCyc RXN-12429
rxn25401 | isoflavonoid 7-O-beta-apiosyl-glucoside beta-glucosidase | H2O + 7-beta-D-apiofuranosyl-(1->6)-beta-D-glucopyranosyloxy) isoflavonoid <=> 7-hydroxyisoflavones + beta-D-apiofuranosyl-(1->6)-D-glucose | EC 3.2.1.161; MetaCyc RXN-9156; also called 7-[beta-D-apiofuranosyl-(1->6)-beta-D-glucopyranosyloxy]isoflavonoid beta-D-apiofuranosyl-(1->6)-D-glucohydrolase; beta-apiosyl-beta-glucosidase; furcatin hydrolase; isoflavonoid-7-O-beta[D-apiosyl-(1->6)-beta-D-glucoside] disaccharidase; not balanced as written (MI:C:-4/H:-14/O:-4/R:8)
rxn17940 | endo-(1->4)-beta-carrageenose 2,6,2'-trisulfate-hydrolase | H2O + Lambda-Carrageenan <=> neo-lambda-carratetraose + neo-lambda-carrahexaose | EC 3.2.1.162; MetaCyc 3.2.1.162-RXN; also called endo-beta-1,4-carrageenose 2,6,2'-trisulfate-hydrolase; lambda-carrageenase; not balanced as written (MI:C:36/H:53/O:57/R:-2/S:9|CI:-9)
rxn17941 | endo-(1->4)-beta-carrageenose 2,6,2'-trisulfate-hydrolase | H2O + Lambda-Carrageenan <=> neo-lambda-carratetraose + neo-lambda-carrahexaose | EC 3.2.1.162; MetaCyc 3.2.1.162-RXN; also called endo-beta-1,4-carrageenose 2,6,2'-trisulfate-hydrolase; lambda-carrageenase; not balanced as written (MI:C:36/H:53/O:57/R:-2/S:9|CI:-9); obsolete duplicate of rxn17940
rxn22896 | RXN-12428.c | H2O + neo-lambda-carrahexaose <=> neo-lambda-carratetraose + neo-lambda-carrabiose | EC 3.2.1.162; dG'0 3.9 +/- 0.5 kcal/mol (eQuilibrator); MetaCyc RXN-12428
rxn22897 | RXN-12428.e | H2O + neo-lambda-carrahexaose <=> neo-lambda-carratetraose + neo-lambda-carrabiose | EC 3.2.1.162; dG'0 3.9 +/- 0.5 kcal/mol (eQuilibrator); MetaCyc RXN-12428; obsolete duplicate of rxn22896
rxn17942 | (1->6)-alpha-mannosyl alpha-D-mannohydrolase | (nothing) => MANNOSE | EC 3.2.1.163; MetaCyc 3.2.1.163-RXN; also called 1,6-alpha-D-mannosidase; not balanced as written (MI:C:6/H:12/O:6)
rxn17943 | endo-beta-(1->6)-galactanase | H2O + Galactans <=> (1,6)-beta-galactobiose + beta-L-galactose | EC 3.2.1.164; MetaCyc 3.2.1.164-RXN; also called endo-1,6-beta-galactanase; galactan endo-1,6-beta-galactosidase; not balanced as written (CPDFORMERROR)
rxn45626 | unnamed reaction | H2O <=> beta-1-6-Galactan | EC 3.2.1.164; MetaCyc 3.2.1.164-RXN; not balanced as written (MI:C:36/H:58/O:30/R:2)
rxn15289 | beta-D-glucosaminide glucosaminohydrolase | H2O => beta-D-Glucosamine | EC 3.2.1.165; KEGG R01966; not balanced as written (MI:C:-6/H:-12/N:-1/O:-4|CI:-1)
rxn15605 | R06225 | GLUM <=> H2O + Chitosan | EC 3.2.1.165; KEGG R06225, R08715; also called chitosan exo-1,4-beta-D-glucosaminidase; chitosan glucosaminohydrolase; not balanced as written (MI:C:12/H:26/N:2/O:9|CI:2)
rxn15606 | chitosan exo-1,4-beta-D-glucosaminidase | H2O + Chitosan <=> beta-D-Glucosamine | EC 3.2.1.165; KEGG R06225, R08715; not balanced as written (MI:C:-12/H:-26/N:-2/O:-9|CI:-2)
rxn17944 | exo-beta-D-glucosaminidase | (nothing) => GLUM | EC 3.2.1.165; MetaCyc 3.2.1.165-RXN; also called CsxA; GlcNase; GlmA; chitosan exo-(1->4)-beta-D-glucosaminidase; not balanced as written (MI:C:6/H:14/N:1/O:5|CI:1)
rxn21937 | Hpa1 | GlcA-n-3-O-sulfoGlcNS <=> Short-Heparan-Fragments | EC 3.2.1.166; MetaCyc RXN-11553; also called C1A heparanase; HPSE; Hpa1 heparanase; heparan sulfate N-sulfo-D-glucosamine endoglucanase; not balanced as written (MI:C:2/H:2/O:1)
rxn42580 | unnamed reaction | H2O + GlcA-n-6-O-sulfoGlcNS <=> Short-Heparan-Fragments | EC 3.2.1.166; MetaCyc RXN-11554; not balanced as written (MI:C:2)
rxn16374 | 5,6,7-trihydroxyflavone-7-O-beta-D-glucupyranosiduronate glucuronosylhydrolase | H2O + Baicalin <=> Glucuronate + Baicalein | EC 3.2.1.167; dG'0 13.7 +/- 0.5 kcal/mol (eQuilibrator); KEGG R09533; MetaCyc RXN-11760; Rhea 28130, 28131, 28132, 28133
rxn16375 | 5,6,7-trihydroxyflavone-7-O-beta-D-glucupyranosiduronate glucuronosylhydrolase | H2O + Baicalin <=> beta-D-Glucuronic acid + Baicalein | EC 3.2.1.167; dG'0 13.6 +/- 0.4 kcal/mol (eQuilibrator); KEGG R09533; MetaCyc RXN-11760; also called baicalin-beta-D-glucuronidase; baicalinase
rxn22121 | baicalin-beta-D-glucuronidase | H2O + Baicalin <=> Baicalein + GLUCURONATE | EC 3.2.1.167; dG'0 15.7 +/- 0.4 kcal/mol (eQuilibrator); MetaCyc RXN-11760; also called 5,6,7-trihydroxyflavone-7-O-beta-D-glucupyranosiduronate glucuronosylhydrolase; baicalinase
rxn41823 | unnamed reaction | H2O + oroxindin <=> Glucuronate + Wogonin | EC 3.2.1.167; dG'0 14.0 +/- 0.5 kcal/mol (eQuilibrator); MetaCyc RXN-14062; Rhea 28326, 28327, 28328, 28329
rxn16376 | hesperetin 7-(6-O-alpha-L-rhamnopyranosyl-beta-D-glucopyranoside) 6-O-alpha-rhamnopyranosyl-beta-glucohydrolase | Hesperetin + Rutinose => H2O + Ciratin | EC 3.2.1.168; dG'0 -13.8 +/- 0.4 kcal/mol (eQuilibrator); KEGG R09534; MetaCyc RXN-11759; Rhea 28134, 28135, 28136, 28137; also called hesperidin 6-O-alpha-L-rhamnosyl-beta-D-glucosidase
rxn16515 | [protein]-3-O-(N-acetyl-D-glucosaminyl)-L-serine N-acetylglucosaminyl hydrolase | H2O + [Protein]-3-O-(N-acetyl-D-glucosaminyl)-L-serine <=> N-Acetyl-D-glucosamine + [Protein]-L-serine | EC 3.2.1.169; KEGG R09672
rxn16516 | [protein]-3-O-(N-acetyl-D-glucosaminyl)-L-serine N-acetylglucosaminyl hydrolase | H2O + [Protein]-3-O-(N-acetyl-D-glucosaminyl)-L-serine <=> N-Acetyl-beta-D-glucosamine + [Protein]-L-serine | EC 3.2.1.169; KEGG R09672
rxn16517 | [protein]-3-O-(N-acetyl-D-glucosaminyl)-L-threonine N-acetylglucosaminyl hydrolase | H2O + [Protein]-3-O-(N-acetyl-D-glucosaminyl)-L-threonine <=> N-Acetyl-D-glucosamine + [Protein]-L-threonine | EC 3.2.1.169; KEGG R09673
rxn16518 | [protein]-3-O-(N-acetyl-D-glucosaminyl)-L-threonine N-acetylglucosaminyl hydrolase | H2O + [Protein]-3-O-(N-acetyl-D-glucosaminyl)-L-threonine <=> N-Acetyl-beta-D-glucosamine + [Protein]-L-threonine | EC 3.2.1.169; KEGG R09673
rxn22217 | OGA | H2O + Protein-N-acetyl-D-glucosamine-L-thr <=> N-acetyl-alpha-D-glucosamine + Proteins-L-Threonines | EC 3.2.1.169; MetaCyc RXN-11891; also called BtGH84; O-GlcNAc hydrolase; O-GlcNAcase; [protein]-3-O-(N-acetyl-D-glucosaminyl)-L-serine/threonine N-acetylglucosaminyl hydrolase
rxn22218 | OGA | H2O + Protein-N-acetyl-D-glucosamin-L-serine <=> N-acetyl-alpha-D-glucosamine + Protein-L-serines | EC 3.2.1.169; MetaCyc RXN-11892; also called BtGH84; O-GlcNAc hydrolase; O-GlcNAcase; [protein]-3-O-(N-acetyl-D-glucosaminyl)-L-serine/threonine N-acetylglucosaminyl hydrolase
rxn40663 | unnamed reaction | H2O + D-Glc-NAc--Glycoproteins <=> N-acetyl-alpha-D-glucosamine + Glycoprotein-L-serine-or-L-threonine | EC 3.2.1.169; MetaCyc RXN-15215
rxn08884 | 2-O-(6-phospho-alpha-D-mannosyl)-D-glycerate 6-phosphomannohydrolase | H2O + 2(alpha-D-Mannosyl-6-phosphate)-D-glycerate <=> Glycerate + D-mannose-6-phosphate | EC 3.2.1.170; dG'0 -1.8 +/- 0.6 kcal/mol (eQuilibrator); KEGG R09645; MetaCyc RXN0-5216; BiGG MANPGH; Rhea 27866, 27867, 27868, 27869; also called 2-O-(6-phospho-alpha-D-mannosyl)-D-glycerate acylhydrolase; 2-O-(6-phospho-mannosyl)-D-glycerate hydrolase; 2-O-alpha-mannosyl-6-phosphate-D-glycerate hydrolase; alpha-mannosidase (ambiguous)
rxn30985 | RXN0-5216 | H2O + 2(alpha-D-Mannosyl-6-phosphate)-D-glycerate <=> Glycerate + D-mannose-6-phosphate | EC 3.2.1.170; dG'0 -1.8 +/- 0.6 kcal/mol (eQuilibrator); KEGG R09645; MetaCyc RXN0-5216; BiGG MANPGH; Rhea 27866, 27867, 27868, 27869; also called 2-O-(6-phospho-alpha-D-mannosyl)-D-glycerate 6-phosphomannohydrolase; 2-O-(6-phospho-alpha-D-mannosyl)-D-glycerate acylhydrolase; 2-O-(6-phospho-mannosyl)-D-glycerate hydrolase; 2-O-alpha-mannosyl-6-phosphate-D-glycerate hydrolase; obsolete duplicate of rxn08884
rxn22498 | rhamnogalacturonase A | H2O + Rhamnogalacturonans-I <=> L-Rhamnose-rhamnogalacturonan + Rhamnogalacturonan-D-galacturonate | EC 3.2.1.171; MetaCyc RXN-12172; also called RG-hydrolase; RGase A; rhamnogalacturonan alpha-D-GalA-(1->2)-alpha-L-Rha hydrolase; rhamnogalacturonan hydrolase; not balanced as written (MI:C:-12/H:-17/O:-10|CI:1)
rxn22501 | unsaturated rhamnogalacturonyl hydrolase | H2O + 2-O-(4-deoxy-beta-L-threo-hex-4-enopyranuronosyl)-alpha-L-rhamnopyranose <=> alpha-L-Rhamnose + 5-keto-4-deoxyuronate | EC 3.2.1.172; dG'0 4.9 +/- 0.7 kcal/mol (eQuilibrator); MetaCyc RXN-12174; also called 2-O-(4-deoxy-beta-L-threo-hex-4-enopyranuronosyl)-alpha-L-rhamnopyranose hydrolase; YesR; YteR
rxn41073 | unnamed reaction | H2O + 2-O-(4-deoxy-beta-L-threo-hex-4-enopyranuronosyl)-alpha-L-rhamnopyranose <=> L-Rhamnose + 5-Dehydro-4-deoxy-D-glucuronate | EC 3.2.1.172; dG'0 -2.3 +/- 0.5 kcal/mol (eQuilibrator); MetaCyc RXN-12174
rxn22502 | RG-galacturonohydrolase | H2O + D-galacturonate-rhamnogalacturonan <=> galacturonate + L-Rhamnose-rhamnogalacturonan | EC 3.2.1.173; MetaCyc RXN-12175; also called rhamnogalacturonan galacturonohydrolase; rhamnogalacturonan oligosaccharide alpha-D-GalA-(1->2)-alpha-L-Rha galacturonohydrolase; not balanced as written (MI:C:6/H:10/O:4)
rxn22503 | rhamnogalacturonan rhamnohydrolase | H2O + L-Rhamnose-rhamnogalacturonan <=> beta-L-Rhamnose + D-galacturonate-rhamnogalacturonan | EC 3.2.1.174; MetaCyc RXN-12176; also called RG alpha-L-rhamnopyranohydrolase; RG-rhamnohydrolase; rhamnogalacturonan oligosaccharide alpha-L-Rha-(1->4)-alpha-D-GalA rhamnohydrolase; not balanced as written (MI:C:6/H:7/O:6|CI:-1)
rxn16569 | beta-D-glucopyranosyl abscisate glucohydrolase | H2O + Abscisic acid glucose ester => D-Glucose + H+ + (-)-ABA | EC 3.2.1.175; dG'0 -7.3 +/- 0.7 kcal/mol (eQuilibrator); KEGG R09723; MetaCyc RXN-11469
rxn16570 | beta-D-glucopyranosyl abscisate glucohydrolase | H2O + Abscisic acid glucose ester => H+ + beta-D-Glucose + (-)-ABA | EC 3.2.1.175; dG'0 -7.2 +/- 0.6 kcal/mol (eQuilibrator); KEGG R09723; MetaCyc RXN-11469; also called ABA-GE hydrolase; ABA-beta-D-glucosidase; ABA-specific beta-glucosidase; AtBG1
rxn16571 | beta-D-glucopyranosyl abscisate glucohydrolase | H2O + Abscisic acid glucose ester => H+ + (-)-ABA + alpha-D-Glucose | EC 3.2.1.175; dG'0 -7.2 +/- 0.6 kcal/mol (eQuilibrator); KEGG R09723
rxn21852 | AtBG1 | H2O + Abscisic acid glucose ester => H+ + beta-D-Glucose + (-)-ABA | EC 3.2.1.175; dG'0 -7.2 +/- 0.6 kcal/mol (eQuilibrator); KEGG R09723; MetaCyc RXN-11469; also called ABA-GE hydrolase; ABA-beta-D-glucosidase; ABA-specific beta-glucosidase; beta-D-glucopyranosyl abscisate beta-glucosidase; obsolete duplicate of rxn16570
rxn45962 | unnamed reaction | H2O + Cellodextrins <=> 2 beta-Cellobiose | EC 3.2.1.176, 3.2.1.91; MetaCyc 3.2.1.91-RXN, RXN-12420; not balanced as written (MI:H:2/O:2/R:-2)
rxn22870 | isoprimeverose alpha-xylosidase | H2O + Xyl-alpha(1,6)-Glc <=> beta-D-Glucose + alpha-D-Xylose | EC 3.2.1.177; dG'0 -1.6 +/- 0.4 kcal/mol (eQuilibrator); MetaCyc RXN-12402
rxn26087 | alpha-xylosidase | H2O + Xylans <=> alpha-D-Xylose | EC 3.2.1.177; MetaCyc RXN0-5001; also called alpha-D-xyloside xylohydrolase; not balanced as written (CPDFORMERROR)
rxn42347 | unnamed reaction | H2O + Xyl-alpha(1,6)-Glc <=> D-Glucose + alpha-D-Xylose | EC 3.2.1.177; dG'0 -1.7 +/- 0.4 kcal/mol (eQuilibrator); MetaCyc RXN-12402
rxn22888 | beta-porphyranase | H2O + Porphyrans <=> LS6-G + Neoagaro-oligosaccharides | EC 3.2.1.178; MetaCyc RXN-12422; also called PorA; PorB; endo-beta-porphyranase; porphyran beta-D-galactopyranose-(1->4)-alpha-L-galactopyranose-6-sulfate 4-glycanohydrolase; not balanced as written (MI:C:11/H:17/O:9/R:-1)
rxn16672 | beta-D-4-deoxy-Delta4-GlcAp-(1->4)-beta-D-Glcp-(1->4)-alpha-L-Rhap-(1->3)-beta-D-Glcp beta-D-4-deoxy-Delta4-GlcAp hydrolase | H2O + beta-D-4-Deoxy-delta4-GlcA-(1->4)-beta-D-Glc-(1->4)-alpha-L-Rha-(1->3)-beta-D-Glc <=> 5-Dehydro-4-deoxy-D-glucuronate + beta-D-Glc-(1->4)-alpha-L-Rha-(1->3)-beta-D-Glc | EC 3.2.1.179; dG'0 -3.1 +/- 0.5 kcal/mol (eQuilibrator); KEGG R09831; MetaCyc RXN-12270
rxn22505 | gellan tetrasaccharide unsaturated glucuronyl hydrolase | H2O + 4-Deoxy-beta-D-gluc-4-enuronosyl-(1,3)-N-acetyl-D-galactosamine <=> N-Acetyl-beta-D-galactosamine + 5-keto-4-deoxyuronate | EC 3.2.1.179; dG'0 4.9 +/- 0.7 kcal/mol (eQuilibrator); MetaCyc RXN-12178
rxn22732 | unsaturated glucuronyl hydrolase (ambiguous) | H2O + beta-D-4-Deoxy-delta4-GlcA-(1->4)-beta-D-Glc-(1->4)-alpha-L-Rha-(1->3)-beta-D-Glc <=> 5-keto-4-deoxyuronate + beta-D-Glc-(1->4)-alpha-L-Rha-(1->3)-beta-D-Glc | EC 3.2.1.179; dG'0 4.9 +/- 0.7 kcal/mol (eQuilibrator); MetaCyc RXN-12270; Rhea 31635, 31636, 31637, 31638; also called UGL (ambiguous); beta-D-4-deoxy-delta4-GlcAp-(1->4)-beta-D-Glcp-(1->4)-alpha-L-Rhap-(1->3)-beta-D-Glcp beta-D-4-deoxy-delta4-GlcAp hydrolase; gellan tetrasaccharide unsaturated glucuronyl hydrolase
rxn42591 | unnamed reaction | H2O + 3-(4-Deoxy-beta-D-gluc-4-enuronosyl)-N-acetyl-D-glucosamine => N-Acetyl-D-glucosamine + 5-Dehydro-4-deoxy-D-glucuronate | EC 3.2.1.179; dG'0 -3.7 +/- 0.6 kcal/mol (eQuilibrator); MetaCyc RXN-16485
rxn22504 | unsaturated glucuronyl hydrolase (ambiguous) | H2O + 4-Deoxy-beta-D-gluc-4-enuronosyl-(1,3)-N-acetyl-D-galactosamine 6-sulfate <=> N-Acetyl-D-galactosamine 6-sulfate + 5-keto-4-deoxyuronate | EC 3.2.1.180; dG'0 5.3 +/- 0.7 kcal/mol (eQuilibrator); MetaCyc RXN-12177; also called UGL (ambiguous); beta-D-4-deoxy-delta4-GlcAp-(1->3)-beta-D-GalNAc6S hydrolase; unsaturated chondroitin disaccharide hydrolase
rxn42010 | unnamed reaction | H2O + 4-Deoxy-beta-D-gluc-4-enuronosyl-(1,3)-N-acetyl-D-galactosamine 6-sulfate <=> 5-Dehydro-4-deoxy-D-glucuronate + N-Acetyl-D-galactosamine 6-sulfate | EC 3.2.1.180; dG'0 -2.7 +/- 0.5 kcal/mol (eQuilibrator); MetaCyc RXN-12177
rxn43029 | unnamed reaction | H2O <=> beta-1-3-Galactans | EC 3.2.1.181; MetaCyc RXN-13437; not balanced as written (MI:C:30/H:48/O:25/R:2)
rxn41922 | DIBOA glucoside beta-D-glucosidase | H2O + (2R)-4-hydroxy-3-oxo-3,4-dihydro-2H-1,4-benzoxazin-2-yl beta-D-glucopyranoside => D-Glucose + DIBOA | EC 3.2.1.182; dG'0 -3.2 +/- 0.4 kcal/mol (eQuilibrator); MetaCyc RXN-13137
rxn00292 | UDP-N-acetyl-D-glucosamine 2-epimerase | H2O + UDP-N-acetylglucosamine => UDP + H+ + N-Acetyl-D-mannosamine | EC 3.2.1.183, 5.1.3.14; KEGG R00414; BiGG UAG2EMA; also called UDP-N-acetyl-D-glucosamine 2-epimerase (Hydrolysis)
rxn45082 | UDP-N-acetylglucosamine 2-epimerase (ambiguous) | H2O + UDP-N-acetylglucosamine => UDP + H+ + N-acetyl-alphaD-mannosamine | EC 3.2.1.183; MetaCyc RXN-9987
rxn40065 | UDP-N,N'-diacetylbacillosamine hydrolase (2-epimerising) | H2O + UDP-2,4-diacetamido-2,4,6-trideoxy-alpha-D-glucopyranose => UDP + H+ + 2,4-diacetamido-2,4,6-trideoxy-D-mannopyranose | EC 3.2.1.184; dG'0 -5.2 +/- 0.4 kcal/mol (eQuilibrator); KEGG R10187; MetaCyc RXN-13574; Rhea 34491, 34492, 34493, 34494
rxn40171 | beta-L-arabinofuranoside non-reducing end beta-L-arabinofuranosidase | H2O + beta-L-Arabinofuranosyl-(1->2)-beta-L-arabinofuranose <=> 2 beta-L-Arabinose | EC 3.2.1.185; dG'0 -3.1 +/- 0.5 kcal/mol (eQuilibrator); KEGG R10346; MetaCyc RXN-14089; Rhea 36051, 36052, 36053, 36054
rxn40306 | protodioscin glucohydrolase | H2O + Protodioscin <=> D-Glucose + 26-Deglucoprotodioscin | EC 3.2.1.186; dG'0 -1.7 +/- 0.4 kcal/mol (eQuilibrator); KEGG R10530; Rhea 37895, 37896, 37897, 37898
rxn44932 | unnamed reaction | H2O + protodioscin <=> D-Glucose + 26-degluco-protodioscin | EC 3.2.1.186; dG'0 -1.7 +/- 0.4 kcal/mol (eQuilibrator); MetaCyc RXN-14633
rxn40337 | 4-O-(beta-L-arabinofuranosyl-(1->2)-beta-L-arabinofuranosyl-(1->2)-beta-L-arabinofuranosyl)-(2S,4S)-4-hydroxyproline beta-L-arabinofuranosyl-(1->2)-beta-L-arabinofuranose hydrolase | H2O + 4-O-(beta-L-Arabinofuranosyl-(1->2)-beta-L-arabinofuranosyl-(1->2)-beta-L-arabinofuranosyl)-(2S,4S)-4-hydroxyproline <=> beta-L-Arabinofuranosyl-(1->2)-beta-L-arabinofuranose + 4-O-(beta-L-Arabinofuranosyl)-(2S,4S)-4-hydroxyproline | EC 3.2.1.187; dG'0 -3.1 +/- 0.5 kcal/mol (eQuilibrator); KEGG R10579; MetaCyc RXN-14092; Rhea 38447, 38448, 38449, 38450; also called HypBA2
rxn40338 | avenacoside B 26-beta-D-glucohydrolase | H2O + Avenacoside B <=> D-Glucose + 26-Desgluco-avenacoside B | EC 3.2.1.188; dG'0 -1.7 +/- 0.4 kcal/mol (eQuilibrator); KEGG R10580; MetaCyc RXN-14980; Rhea 38911, 38912, 38913, 38914
rxn40339 | 3-O-[alpha-L-Rha-(1->4)-[alpha-L-Rha-(1->2)]-beta-D-Glc]diosgenin hydrolase (diosgenin-forming) | 3 H2O + Dioscin => D-Glucose + 2 L-Rhamnose + Diosgenin | EC 3.2.1.189; KEGG R10581; Rhea 36827, 36828, 36829, 36830
rxn45667 | unnamed reaction | 3 H2O + 3-O-[alpha-L-Rha-(1->4)-[alpha-L-Rha-(1->2)]-beta-D-Glc]-diosgenin => D-Glucose + 2 L-Rhamnose + (3beta,25R)-spirost-5-en-3-ol | EC 3.2.1.189; MetaCyc RXN-14573
rxn40340 | 3-O-[alpha-L-Rha-(1->4)-[alpha-L-Rha-(1->2)]-beta-D-Glc]diosgenin (3-O-beta-D-Glc-diosgenin-forming) | 2 H2O + Dioscin => 2 L-Rhamnose + Diosgenin 3-O-beta-D-glucopyranoside | EC 3.2.1.190; KEGG R10582; Rhea 38939, 38940, 38941, 38942
rxn45547 | unnamed reaction | 2 H2O + 3-O-[alpha-L-Rha-(1->4)-[alpha-L-Rha-(1->2)]-beta-D-Glc]-diosgenin => 2 L-Rhamnose + 3-O-beta-D-glucosyl-diosgenin | EC 3.2.1.190; MetaCyc RXN-14574
rxn40688 | unnamed reaction | 2 H2O + ginsenoside Rd => 2 D-Glucose + (3beta,12beta)-3,12-dihydroxydammar-24-en-20-yl beta-D-glucopyranoside | EC 3.2.1.191, 3.2.1.z; MetaCyc RXN-14617
rxn47164 | unnamed reaction | 2 H2O + ginsenoside Rb1 => 2 D-Glucose + 20(S)-ginsenoside Rg3 | EC 3.2.1.192; MetaCyc RXN-14630; Rhea 38335, 38336, 38337, 38338
rxn41094 | unnamed reaction | H2O + ginsenoside F2 => D-Glucose + (3beta,12beta)-3,12-dihydroxydammar-24-en-20-yl beta-D-glucopyranoside | EC 3.2.1.193; dG'0 -3.2 +/- 0.4 kcal/mol (eQuilibrator); MetaCyc RXN-14605
rxn42425 | unnamed reaction | 2 H2O + Ginsenoside Re => D-Glucose + L-Rhamnose + Ginsenoside F1 | EC 3.2.1.194; MetaCyc RXN-14628
rxn41120 | unnamed reaction | H2O + ginsenoside Rb3 <=> Xylose + ginsenoside Rd | EC 3.2.1.195; MetaCyc RXN-14596
rxn26125 | RXN0-5146.c | H2O + CPD0-971 <=> Maltotetraose + CPD0-1027 | EC 3.2.1.196, 3.2.1.33; MetaCyc RXN0-5146; not balanced as written (MI:C:-72/H:-122/O:-60/R:2)
rxn43596 | unnamed reaction | H2O + beta-1,2-D-mannotriose <=> alpha-D-Mannose + CPD-18909 | EC 3.2.1.197; dG'0 -3.1 +/- 0.5 kcal/mol (eQuilibrator); MetaCyc RXN-17506; Rhea 49448, 49449, 49450, 49451
rxn43258 | unnamed reaction | H2O + Branched-alpha-1-6-mannans <=> 3-O-alpha-D-Mannopyranosyl-alpha-D-mannopyranose + Branched-truncated-alpha-1-6-mannans | EC 3.2.1.198; MetaCyc RXN-18156
rxn41105 | unnamed reaction | H2O + SULFOQUINOVOSYLDIACYLGLYCEROL <=> 1,2-Diacyl-sn-glycerol + sulfoquinovose | EC 3.2.1.199; MetaCyc RXN-17700
rxn41574 | unnamed reaction | H2O + Chitodextrins <=> 2 Chitobiose | EC 3.2.1.200, 3.2.1.201; MetaCyc RXN-12309, RXN-18083; not balanced as written (MI:H:2/R:-2)
rxn43685 | N,N'-diacetylchitobiose synthase | H2O + Chitodextrins <=> Chitobiose + chitotriose | EC 3.2.1.202; MetaCyc RXN-12623; not balanced as written (MI:C:8/H:15/N:1/O:5/R:-2)
rxn42337 | unnamed reaction | H2O + Carboxymethylcellulose <=> 2 CMC-dextrins | EC 3.2.1.203; MetaCyc RXN-18108; not balanced as written (MI:C:32/H:42/O:26/R:2|CI:-4)
rxn45918 | unnamed reaction | 2 Brachiose => 2 H2O + cyclobis-(1->3)-alpha-isomaltosyl | EC 3.2.1.204; MetaCyc RXN-18150; Rhea 24844, 24845, 24846, 24847
rxn46950 | unnamed reaction | H2O + Brachiose <=> D-Glucose + beta-D-Glucose | EC 3.2.1.205; dG'0 -1.8 +/- 0.5 kcal/mol (openTECR); MetaCyc RXN-18147; Rhea 52752, 52753, 52754, 52755
rxn43323 | unnamed reaction | H2O + Oleuropein => D-Glucose + methyl (2S,3E,4S)-4-{2-[2-(3,4-dihydroxyphenyl)ethoxy]-2-oxoethyl}-3-ethylidene-2-hydroxy-3,4-dihydro-2H-pyran-5-carboxylate | EC 3.2.1.206; dG'0 -3.2 +/- 0.4 kcal/mol (eQuilibrator); MetaCyc RXN-18857
rxn40509 | unnamed reaction | H2O + GlcMan9GlcNAc2-proteins <=> alpha-D-Glucose + Man9GlcNAc2-proteins | EC 3.2.1.207; MetaCyc RXN-18908